3,3'-diindolylmethane
Homo sapiens, Comparative Toxicogenomics Database, MeSH C016392

3,3'-diindolylmethane results in increased expression of mRNA:
- BCL2L10, CD40LG, HRK, TNFRSF1A, TNFSF8 (PMID 22514694)
- BCL2L1, CDKN1A, IL6, PLAU (PMID 18025290)
- ESR2, KRT19, TMEM121B (PMID 20160136)
- ABCB1, CYP3A4 (PMID 25542144)
- CYP19A1, CYP1B1 (PMID 11294972)
- CYP1A2, NQO1 (PMID 15672752)
- GREB1, NFE2L2 (PMID 23583297)
- CYP1A1 (PMID 11179685)
- GDF15 (PMID 15670751)

3,3'-diindolylmethane results in decreased expression of protein:
- BIRC5, CCND1, CDK6, MYC, PTGS2, RELA, XIAP (PMID 22290291)
- CCND3, CDK4 (PMID 22514694)
- BCL2 (PMID 16580691)
- CDH11 (PMID 18025290)
- HDAC2 (PMID 22800507)

3,3'-diindolylmethane results in increased expression of protein:
- BAX, CDKN1B, CDKN2D, DDIT3 (PMID 22290291)
- CYP1A1, CYP1A2 (PMID 15672752)
- BCL2L1 (PMID 18025290)
- CDKN1A (PMID 12203118)
- NFE2L2 (PMID 23583297)

3,3'-diindolylmethane results in decreased expression of mRNA:
- TNF, TNFRSF25, TRAF4 (PMID 22514694)
- DNMT1, DNMT3B (PMID 24466240)
- GSTM1 (PMID 19770484)
- KLK3 (PMID 22495798)
- PTGS2 (PMID 19056653)

3,3'-diindolylmethane results in decreased activity of protein:
- CYP1A2, CYP3A4 (PMID 19770484)
- AR (PMID 30247711)
- CDK2 (PMID 15611077)
- CYP1A1 (PMID 11597580)

3,3'-diindolylmethane results in decreased phosphorylation of protein:
- BAD, CHUK, GSK3B, MAPK1, MAPK3 (PMID 22290291)

3,3'-diindolylmethane analog results in decreased expression of protein:
- BCL2, CCND1 (PMID 16051428)
- HSPA5, KDR (PMID 25794856)

3,3'-diindolylmethane affects the methylation of promoter:
- CCN1, CCR4, CXCR4, TGFBR1 (PMID 24466240)

3,3'-diindolylmethane results in decreased expression of:
- CCNB1, CDC25C (PMID 22290291)
- ESR1 (PMID 19223575)

3,3'-diindolylmethane analog results in increased expression of mRNA:
- CYP19A1, CYP1A1, CYP1B1 (PMID 11294972)

3,3'-diindolylmethane results in increased activity of protein:
- CYP1A1 (PMID 11294972)
- NR1I2 (PMID 25542144)

3,3'-diindolylmethane affects the localization of protein:
- AHR (PMID 9771935)

3,3'-diindolylmethane results in increased expression of:
- ATF3 (PMID 15670751)

3,3'-diindolylmethane analog results in increased activity of protein:
- CYP1A1 (PMID 11294972)

3,3'-diindolylmethane analog results in increased expression of protein:
- TIMP1 (PMID 25794856)

Interactions in context:
- [3,3'-diindolylmethane results in increased activity of NR1I2 protein] which results in increased expression of ABCB1 mRNA (PMID 25542144)
- Ketoconazole inhibits the reaction [3,3'-diindolylmethane results in increased expression of ABCB1 mRNA] (PMID 25542144)
- 3,3'-diindolylmethane promotes the reaction [Estradiol results in decreased expression of ACTG1 mRNA] (PMID 11179685)
- 3,3'-diindolylmethane binds to and results in increased activity of AHR protein (PMID 16972788)
- 3,3'-diindolylmethane inhibits the reaction [Tetrachlorodibenzodioxin promotes the reaction [AHR protein binds to PTGS2 promoter]] (PMID 19056653)
- 3,3'-diindolylmethane promotes the reaction [AHR protein binds to CYP1A1 promoter] (PMID 16972788)
- AHR mutant form inhibits the reaction [3,3'-diindolylmethane promotes the reaction [sulforaphane results in increased expression of HMOX1 mRNA]] (PMID 23583297)
- AHR mutant form inhibits the reaction [3,3'-diindolylmethane promotes the reaction [sulforaphane results in increased expression of NQO1 mRNA]] (PMID 23583297)
- AHR protein affects the susceptibility to 3,3'-diindolylmethane (PMID 19223575)
- 3,3'-diindolylmethane promotes the reaction [ARNT protein binds to CYP1A1 promoter] (PMID 16972788)
- 3,3'-diindolylmethane inhibits the reaction [Estradiol results in increased expression of ATP5F1A mRNA] (PMID 11179685)
- [3,3'-diindolylmethane results in increased phosphorylation of and results in increased activity of TP53 protein] which results in increased expression of BBC3 (PMID 22290291)
- 3,3'-diindolylmethane promotes the reaction [Paclitaxel results in decreased expression of BCL2 protein] (PMID 16580691)
- 3,3'-diindolylmethane inhibits the reaction [Estradiol results in increased expression of BRD2 mRNA] (PMID 11179685)
- 3,3'-diindolylmethane promotes the reaction [Estradiol results in decreased expression of CALM2 mRNA] (PMID 11179685)
- benzyloxycarbonylleucyl-leucyl-leucine aldehyde inhibits the reaction [3,3'-diindolylmethane analog results in decreased expression of CCND1 protein] (PMID 16051428)
- 3,3'-diindolylmethane inhibits the reaction [bisphenol A results in decreased expression of CDH1 protein] (PMID 28844962)
- 3,3'-diindolylmethane inhibits the reaction [Estradiol results in decreased expression of CDH1 protein] (PMID 28844962)
- 3,3'-diindolylmethane inhibits the reaction [Triclosan results in decreased expression of CDH1 protein] (PMID 28844962)
- 3,3'-diindolylmethane inhibits the reaction [bisphenol A results in increased expression of CDH2 protein] (PMID 28844962)
- 3,3'-diindolylmethane inhibits the reaction [Estradiol results in increased expression of CDH2 protein] (PMID 28844962)
- 3,3'-diindolylmethane inhibits the reaction [Triclosan results in increased expression of CDH2 protein] (PMID 28844962)
- 3,3'-diindolylmethane promotes the reaction [CDK2 protein binds to CDKN1A protein] (PMID 15611077)
- 3,3'-diindolylmethane promotes the reaction [Estradiol results in decreased expression of CKS1B mRNA] (PMID 11179685)
- 3,3'-diindolylmethane inhibits the reaction [Estradiol results in decreased expression of COX2 mRNA] (PMID 11179685)
- 3,3'-diindolylmethane inhibits the reaction [bisphenol A results in increased expression of CTSB protein] (PMID 28844962)
- 3,3'-diindolylmethane inhibits the reaction [Estradiol results in increased expression of CTSB protein] (PMID 28844962)
- 3,3'-diindolylmethane inhibits the reaction [Triclosan results in increased expression of CTSB protein] (PMID 28844962)
- 3,3'-diindolylmethane inhibits the reaction [bisphenol A results in increased expression of CTSD protein] (PMID 28844962)
- 3,3'-diindolylmethane inhibits the reaction [Estradiol results in increased expression of CTSD protein] (PMID 28844962)
- 3,3'-diindolylmethane inhibits the reaction [Triclosan results in increased expression of CTSD protein] (PMID 28844962)
- 3,3'-diindolylmethane inhibits the reaction [bisphenol A results in increased expression of CXCR4 protein] (PMID 28844962)
- 3,3'-diindolylmethane inhibits the reaction [Estradiol results in increased expression of CXCR4 protein] (PMID 28844962)
- 3,3'-diindolylmethane inhibits the reaction [Triclosan results in increased expression of CXCR4 protein] (PMID 28844962)
- 3,3'-diindolylmethane analog affects the localization of and results in increased expression of CYCS protein (PMID 16051428)
- 3,3'-diindolylmethane promotes the reaction [ESR1 protein binds to CYP1A1 promoter] (PMID 16972788)
- [3,3'-diindolylmethane results in increased expression of CYP1A1 mRNA] which results in increased abundance of aflatoxin B1-DNA adduct (PMID 19770484)
- [3,3'-diindolylmethane results in increased expression of CYP1A2 mRNA] which results in increased abundance of aflatoxin B1-DNA adduct (PMID 19770484)
- CYP1A2 protein results in increased oxidation of 3,3'-diindolylmethane (PMID 16544949)
- Quercetin inhibits the reaction [CYP1A2 protein results in increased oxidation of 3,3'-diindolylmethane] (PMID 16544949)
- Resveratrol inhibits the reaction [CYP1A2 protein results in increased oxidation of 3,3'-diindolylmethane] (PMID 16544949)
- [3,3'-diindolylmethane results in increased activity of NR1I2 protein] which results in increased expression of CYP3A4 mRNA (PMID 25542144)
- Ketoconazole inhibits the reaction [3,3'-diindolylmethane results in increased expression of CYP3A4 mRNA] (PMID 25542144)
- 3,3'-diindolylmethane promotes the reaction [Estradiol results in increased expression of EEF1G mRNA] (PMID 11179685)
- 3,3'-diindolylmethane promotes the reaction [Paclitaxel results in decreased phosphorylation of and results in decreased activity of ERBB2 protein] (PMID 16580691)
- 3,3'-diindolylmethane results in decreased phosphorylation of and results in decreased activity of ERBB2 protein (PMID 16580691)
- 3,3'-diindolylmethane binds to and results in increased activity of ESR1 protein (PMID 16972788)
- 3,3'-diindolylmethane promotes the reaction [ESR1 protein binds to TFF1 promoter] (PMID 16972788)
- ESR1 mutant form promotes the reaction [3,3'-diindolylmethane promotes the reaction [sulforaphane results in increased expression of HMOX1 mRNA]] (PMID 23583297)
- 3,3'-diindolylmethane promotes the reaction [ESR2 protein binds to KRT19 promoter] (PMID 20160136)
- 3,3'-diindolylmethane promotes the reaction [ESR2 protein binds to TMEM121B promoter] (PMID 20160136)
- ESR2 affects the reaction [3,3'-diindolylmethane promotes the reaction [NCOA2 protein binds to KRT19 promoter]] (PMID 20160136)
- ESR2 affects the reaction [3,3'-diindolylmethane results in increased expression of KRT19 mRNA] (PMID 20160136)
- ESR2 affects the reaction [3,3'-diindolylmethane results in increased expression of TMEM121B mRNA] (PMID 20160136)
- Raloxifene Hydrochloride inhibits the reaction [3,3'-diindolylmethane results in increased expression of ESR2 mRNA] (PMID 20160136)
- Tamoxifen inhibits the reaction [3,3'-diindolylmethane results in increased expression of ESR2 mRNA] (PMID 20160136)
- 3,3'-diindolylmethane promotes the reaction [Estradiol results in decreased expression of FAU mRNA] (PMID 11179685)
- 3,3'-diindolylmethane inhibits the reaction [Estradiol results in decreased expression of GNAS mRNA] (PMID 11179685)
- [3,3'-diindolylmethane results in decreased expression of GSTM1 mRNA] which results in increased abundance of aflatoxin B1-DNA adduct (PMID 19770484)
- 3,3'-diindolylmethane promotes the reaction [Estradiol results in increased expression of H3-3A mRNA] (PMID 11179685)
- 3,3'-diindolylmethane promotes the reaction [sulforaphane results in increased expression of HMOX1 mRNA] (PMID 23583297)
- 3,3'-diindolylmethane analog promotes the reaction [HSPA5 protein affects the expression of and affects the activity of MMP9 protein] (PMID 25794856)
- 3,3'-diindolylmethane inhibits the reaction [Estradiol results in increased expression of HSPB1 mRNA] (PMID 11179685)
- 3,3'-diindolylmethane inhibits the reaction [Estradiol results in decreased expression of KLF10 mRNA] (PMID 11179685)
- 3,3'-diindolylmethane inhibits the reaction [Estradiol results in increased expression of KRT18 mRNA] (PMID 11179685)
- 3,3'-diindolylmethane inhibits the reaction [Estradiol results in increased expression of KRT19 mRNA] (PMID 11179685)
- 3,3'-diindolylmethane promotes the reaction [NCOA2 protein binds to KRT19 promoter] (PMID 20160136)
- NCOA2 mutant form inhibits the reaction [3,3'-diindolylmethane results in increased expression of KRT19 mRNA] (PMID 20160136)
- 3,3'-diindolylmethane inhibits the reaction [Estradiol results in increased expression of MAGEA9 mRNA] (PMID 11179685)
- 2-(2-amino-3-methoxyphenyl)-4H-1-benzopyran-4-one inhibits the reaction [3,3'-diindolylmethane results in decreased phosphorylation of MAPK1 protein] (PMID 22290291)
- 3,3'-diindolylmethane promotes the reaction [Paclitaxel results in decreased phosphorylation of and results in decreased activity of MAPK1 protein] (PMID 16580691)
- 3,3'-diindolylmethane results in decreased phosphorylation of and results in decreased activity of MAPK1 protein (PMID 16580691)
- 2-(2-amino-3-methoxyphenyl)-4H-1-benzopyran-4-one inhibits the reaction [3,3'-diindolylmethane results in decreased phosphorylation of MAPK3 protein] (PMID 22290291)
- 3,3'-diindolylmethane promotes the reaction [Paclitaxel results in decreased phosphorylation of and results in decreased activity of MAPK3 protein] (PMID 16580691)
- 3,3'-diindolylmethane results in decreased phosphorylation of and results in decreased activity of MAPK3 protein (PMID 16580691)
- 3,3'-diindolylmethane inhibits the reaction [bisphenol A results in increased expression of MMP2 protein] (PMID 28844962)
- 3,3'-diindolylmethane inhibits the reaction [Estradiol results in increased expression of MMP2 protein] (PMID 28844962)
- 3,3'-diindolylmethane inhibits the reaction [Triclosan results in increased expression of MMP2 protein] (PMID 28844962)
- 3,3'-diindolylmethane analog results in decreased expression of and results in decreased activity of MMP9 protein (PMID 25794856)
- 3,3'-diindolylmethane inhibits the reaction [bisphenol A results in increased expression of MMP9 protein] (PMID 28844962)
- 3,3'-diindolylmethane inhibits the reaction [Estradiol results in increased expression of MMP9 protein] (PMID 28844962)
- 3,3'-diindolylmethane inhibits the reaction [Triclosan results in increased expression of MMP9 protein] (PMID 28844962)
- 3,3'-diindolylmethane inhibits the reaction [Estradiol results in increased expression of MYL6 mRNA] (PMID 11179685)
- NCOA2 mutant form inhibits the reaction [3,3'-diindolylmethane results in increased expression of TMEM121B mRNA] (PMID 20160136)
- sulforaphane promotes the reaction [3,3'-diindolylmethane results in increased expression of NFE2L2 mRNA] (PMID 23583297)
- sulforaphane promotes the reaction [3,3'-diindolylmethane results in increased expression of NFE2L2 protein] (PMID 23583297)
- 3,3'-diindolylmethane promotes the reaction [sulforaphane results in increased expression of NQO1 mRNA] (PMID 23583297)
- 3,3'-diindolylmethane inhibits the reaction [Estradiol results in decreased expression of NUP133 mRNA] (PMID 11179685)
- 3,3'-diindolylmethane inhibits the reaction [Estradiol results in increased expression of PAPOLA mRNA] (PMID 11179685)
- [3,3'-diindolylmethane co-treated with Paclitaxel] results in increased cleavage of and results in increased activity of PARP1 protein (PMID 16580691)
- [3,3'-diindolylmethane results in increased phosphorylation of and results in increased activity of TP53 protein] which results in increased expression of PMAIP1 (PMID 22290291)
- 3,3'-diindolylmethane inhibits the reaction [Tetrachlorodibenzodioxin results in increased expression of PTGS2 mRNA] (PMID 19056653)
- 3,3'-diindolylmethane inhibits the reaction [Tetrachlorodibenzodioxin results in increased expression of PTGS2 protein] (PMID 19056653)
- 3,3'-diindolylmethane inhibits the reaction [Estradiol results in increased expression of RIBC1 mRNA] (PMID 11179685)
- 3,3'-diindolylmethane inhibits the reaction [Estradiol results in increased expression of RNA28SN4 mRNA] (PMID 11179685)
- 3,3'-diindolylmethane inhibits the reaction [Estradiol results in increased expression of RPL10 mRNA] (PMID 11179685)
- 3,3'-diindolylmethane promotes the reaction [Estradiol results in increased expression of RPL10 mRNA] (PMID 11179685)
- 3,3'-diindolylmethane promotes the reaction [Estradiol results in increased expression of RPL13A mRNA] (PMID 11179685)
- 3,3'-diindolylmethane inhibits the reaction [Estradiol results in increased expression of RPL31 mRNA] (PMID 11179685)
- 3,3'-diindolylmethane inhibits the reaction [Estradiol results in decreased expression of RPL41 mRNA] (PMID 11179685)
- 3,3'-diindolylmethane inhibits the reaction [Estradiol results in increased expression of RPL7 mRNA] (PMID 11179685)
- 3,3'-diindolylmethane inhibits the reaction [Estradiol results in decreased expression of RPLP0 mRNA] (PMID 11179685)
- 3,3'-diindolylmethane inhibits the reaction [Estradiol results in decreased expression of RPS15A mRNA] (PMID 11179685)
- 3,3'-diindolylmethane inhibits the reaction [Estradiol results in decreased expression of RPS17 mRNA] (PMID 11179685)
- 3,3'-diindolylmethane inhibits the reaction [Estradiol results in increased expression of RPS3 mRNA] (PMID 11179685)
- 3,3'-diindolylmethane promotes the reaction [Estradiol results in increased expression of RPS4X mRNA] (PMID 11179685)
- 3,3'-diindolylmethane promotes the reaction [Estradiol results in increased expression of RPS6 mRNA] (PMID 11179685)
- 3,3'-diindolylmethane inhibits the reaction [bisphenol A results in increased expression of SNAI1 protein] (PMID 28844962)
- 3,3'-diindolylmethane inhibits the reaction [Estradiol results in increased expression of SNAI1 protein] (PMID 28844962)
- 3,3'-diindolylmethane inhibits the reaction [Triclosan results in increased expression of SNAI1 protein] (PMID 28844962)
- 3,3'-diindolylmethane inhibits the reaction [bisphenol A results in increased expression of SNAI2 protein] (PMID 28844962)
- 3,3'-diindolylmethane inhibits the reaction [Estradiol results in increased expression of SNAI2 protein] (PMID 28844962)
- 3,3'-diindolylmethane inhibits the reaction [Triclosan results in increased expression of SNAI2 protein] (PMID 28844962)
- 3,3'-diindolylmethane results in increased expression of and results in increased phosphorylation of and results in increased activity of TP53 protein (PMID 22290291)
- Wortmannin inhibits the reaction [3,3'-diindolylmethane results in increased phosphorylation of TP53 protein] (PMID 22290291)
- 3,3'-diindolylmethane inhibits the reaction [Estradiol results in increased expression of TYMS mRNA] (PMID 11179685)
- 3,3'-diindolylmethane promotes the reaction [Estradiol results in increased expression of UBB mRNA] (PMID 11179685)
- 3,3'-diindolylmethane inhibits the reaction [Estradiol results in increased expression of XRCC6 mRNA] (PMID 11179685)

Effects on cell and tissue processes:
- 3,3'-diindolylmethane promotes the reaction [Paclitaxel results in increased apoptotic process], in Breast, Cell Line, Tumor (PMID 16580691)
- 3,3'-diindolylmethane results in increased apoptotic process, in Breast, Cell Line, Tumor (PMID 16580691)
- 3,3'-diindolylmethane promotes the reaction [Paclitaxel results in decreased cell cycle], in Breast, Cell Line, Tumor (PMID 16580691)
- 3,3'-diindolylmethane results in decreased cell cycle, in Mammary Glands, Human, Cell Line, Tumor (PMID 15611077)
- 3,3'-diindolylmethane analog results in decreased cell population proliferation, in Prostate, Cell Line, Tumor (PMID 25794856)
- 3,3'-diindolylmethane analog results in decreased cell population proliferation, in Pancreas, Cell Line, Tumor (PMID 25794856)
- 3,3'-diindolylmethane analog results in decreased cell population proliferation, in Colon, Cell Line, Tumor (PMID 25794856)
- 3,3'-diindolylmethane analog results in decreased cell population proliferation, in Human Umbilical Vein Endothelial Cells (PMID 25794856)
- 3,3'-diindolylmethane promotes the reaction [Paclitaxel results in decreased cell population proliferation], in Breast, Cell Line, Tumor (PMID 16580691)
- 3,3'-diindolylmethane results in decreased cell population proliferation, in Breast, Cell Line, Tumor (PMID 16580691, 28855101)
- [Genistein co-treated with daidzein co-treated with 3,3'-diindolylmethane co-treated with Quercetin co-treated with naringenin] results in increased cell population proliferation, in Breast, Cell Line, Tumor (PMID 28855101)
- 3,3'-diindolylmethane results in increased negative regulation of androgen receptor signaling pathway, in Cell Line, Tumor (PMID 30247711)
- 3,3'-diindolylmethane affects negative regulation of cell population proliferation, in Jurkat Cells (PMID 22514694)
- 3,3'-diindolylmethane affects negative regulation of cell population proliferation, in T-Lymphocytes, Cell Line, Tumor (PMID 22514694)
- 3,3'-diindolylmethane affects negative regulation of cell population proliferation, in T-Lymphocytes (PMID 22514694)
- 3,3'-diindolylmethane results in increased negative regulation of mitotic cell cycle, in T-Lymphocytes, Cell Line, Tumor (PMID 22514694)
- 3,3'-diindolylmethane affects positive regulation of apoptotic process, in Jurkat Cells (PMID 22514694)
- 3,3'-diindolylmethane affects positive regulation of apoptotic process, in T-Lymphocytes, Cell Line, Tumor (PMID 22514694)
- 3,3'-diindolylmethane affects positive regulation of apoptotic process, in T-Lymphocytes (PMID 22514694)
- 3,3'-diindolylmethane inhibits the reaction [bisphenol A results in increased positive regulation of cell migration], in MCF-7 Cells (PMID 28844962)
- 3,3'-diindolylmethane inhibits the reaction [Estradiol results in increased positive regulation of cell migration], in MCF-7 Cells (PMID 28844962)
- 3,3'-diindolylmethane inhibits the reaction [Triclosan results in increased positive regulation of cell migration], in MCF-7 Cells (PMID 28844962)
- 3,3'-diindolylmethane affects positive regulation of cell population proliferation, in MCF-7 Cells (PMID 28844962)
- 3,3'-diindolylmethane inhibits the reaction [bisphenol A results in increased positive regulation of cell population proliferation], in MCF-7 Cells (PMID 28844962)
- 3,3'-diindolylmethane inhibits the reaction [Estradiol results in increased positive regulation of cell population proliferation], in MCF-7 Cells (PMID 28844962)
- 3,3'-diindolylmethane inhibits the reaction [Triclosan results in increased positive regulation of cell population proliferation], in MCF-7 Cells (PMID 28844962)
- 3,3'-diindolylmethane inhibits the reaction [bisphenol A results in increased positive regulation of epithelial to mesenchymal transition], in MCF-7 Cells, Heterografts (PMID 28844962)
- 3,3'-diindolylmethane inhibits the reaction [Estradiol results in increased positive regulation of epithelial to mesenchymal transition], in MCF-7 Cells, Heterografts (PMID 28844962)
- 3,3'-diindolylmethane inhibits the reaction [Triclosan results in increased positive regulation of epithelial to mesenchymal transition], in MCF-7 Cells, Heterografts (PMID 28844962)
